Compound: N,N-Dihydroxy-L-valine
KEGG compound C20314

Properties
- Formula: C5H11NO4
- Exact mass: 149.0688
- Mol weight: 149.15

Reactions
- N-Hydroxy-L-valine + Oxygen + [Reduced NADPH---hemoprotein reductase] <=> N,N-Dihydroxy-L-valine + [Oxidized NADPH---hemoprotein reductase] + H2O (R10032, EC 1.14.14.38, 1.14.14.39)
- N,N-Dihydroxy-L-valine <=> (E)-2-Methylpropanal oxime + CO2 + H2O (R10033, EC 1.14.14.38, 1.14.14.39)

Pathways
- Cyanoamino acid metabolism (map00460)
- Metabolic pathways (map01100)
- Biosynthesis of secondary metabolites (map01110)

Cross-references
- PubChem: 163312052
